MNXR183950: beta-amyrin epoxidase

Reaction: beta-amyrin (MNXM1077) + Reduced flavin (MNXM728242) + O2 (MNXM735438) = 12,13beta-epoxy-beta-amyrin (MNXM147685) + Flavin (MNXM729101) + H2O (WATER)
Not balanced or not checked.

The same reaction in each source database:
- ModelSEED rxn41273 (beta-amyrin epoxidase): O2 + beta-Amyrin + Reduced flavin = H2O + H+ + Flavin + 12,13beta-epoxy-beta-amyrin
